Reaction: Extracellular lipopolysaccharide group O:57 with a short O antigen polysaccharide + undecaprenyl diphosphate = Periplasmic O antigen group O:57 polysaccharide with a short chain length (15 repeat units) + Core oligosaccharide lipid A
Not balanced or not checked.

The same reaction in each source database:
- BiGG: H+ + Undecaprenyl diphosphate + Extracellular lipopolysaccharide group O:57 with a short O antigen polysaccharide = Core oligosaccharide lipid A + Periplasmic O antigen group O:57 polysaccharide with a short chain length (15 repeat units)

Names: Short O-antigen polysaccharide consisting of 15 repeat units group O:57 to lipopolysaccharide ligase

Source identifiers: BiGG OA57LST
MetaNetX MNXR160043
